Subunit: SOD2
Organism: Homo sapiens

Complexes listed under this subunit:
- SOD2 x2 [PDB; PDB:5t30, PDB:1xdc, PDB:1pl4, PDB:2qkc, PDB:8vj8, PDB:8vj0, PDB:1ap6, PDB:1n0n]